Relations of Homo sapiens SCN10A in Comparative Toxicogenomics Database, through Pathway Commons
Gene-to-gene relations here were derived automatically, often by joining two papers through a shared chemical. They need not mean that one gene acts on the other.

SCN10A is affected by CGP 52608 [PMID 28238834]; Vanadium [PMID 19000753]; aflatoxin B1 [PMID 27153756]; benzo[a]pyrene [PMID 21839799, 22316170, 27901495]; bis(2-ethylhexyl) phthalate [PMID 31163220]; copper(II) oxide [PMID 25470785]; deltamethrin [PMID 16325806]; kojic acid [PMID 16595896]; mexiletine [PMID 16325806]; sarin [PMID 19522546]; tetracaine [PMID 16325806]; valproic acid [PMID 29154799].
SCN10A is in a complex with RORA.